# UxaR regulon

Organism: Bacteroides thetaiotaomicron VPI-5482
Source: RegPrecise 3
Regulator type: Transcription factor
Regulation mode: repressor
Size: 3 genes in 2 operons
Method: comparative genomics reconstruction; positions are relative to the first gene's start codon

Regulated operons:
Operon uxaC
  Site: GCAAATATACGAATTATTTT at -166 (score 6.1)
  uxaC (BT_0823): Uronate isomerase (EC 5.3.1.12)
Operon uxaR-uxaB
  Site: AAAATAATTCGTATATTTGC at -92 (score 6.1)
  uxaR (BT0824): Predicted transcriptional regulator for galacturonate catabolism, LacI family
  uxaB (BT0825): Altronate oxidoreductase (EC 1.1.1.58)

Biological process: Glucuronate utilization; Galacturonate utilization
Effector: Glucuronate; Galacturonate
Regulator family: LacI
Regulator locus tag: BT0824
Regulog: UxaR - Bacteroidaceae
